MNXR153659: Glycolipid 16-alpha-D-mannosyltransferase

Reaction: Acyl phosphatidylinositol mannoside tetra-mannose (tuberculosis) + (E,E,E,E,E,E,E,Z,Z) decaprenyl phosphate = (E,E,E,E,E,E,E,Z,Z) decaprenyl mannose phosphate + Acyl phosphatidylinositol mannoside tri-mannose (tuberculosis)
Not balanced or not checked.
Compounds:
- Acyl phosphatidylinositol mannoside tetra-mannose (tuberculosis) (MNXM10580; biggM:Ac1PIM4)
- (E,E,E,E,E,E,E,Z,Z) decaprenyl phosphate (MNXM733080; seedM:cpd15941)
- (E,E,E,E,E,E,E,Z,Z) decaprenyl mannose phosphate (MNXM5384; biggM:decdman1p_tb)
- Acyl phosphatidylinositol mannoside tri-mannose (tuberculosis) (MNXM7025; biggM:Ac1PIM3)

The same reaction in each source database:
- ModelSEED rxn10696 (Glycolipid 16-alpha-D-mannosyltransferase; G16MTM5): acyl phosphatidylinositol mannoside tri-mannose (tuberculosis) + (E,E,E,E,E,E,E,Z,Z) decaprenyl mannose phosphate = acyl phosphatidylinositol mannoside tetra-mannose (tuberculosis) + (E,E,E,E,E,E,E,Z,Z) decaprenyl phosphate
